Curated chemical-gene interactions, Comparative Toxicogenomics Database
Organism: Drosophila melanogaster

Interactions in context:
- the compound binds to and affects the activity of [PARA protein binds to TIPE protein] (PMID 9236205)

Compound: toxin II (Anemonia sulcata) (MeSH C028800)
